EC 4.3.1.25, phenylalanine/tyrosine ammonia-lyase (SABIO-RK enzyme)
Other names: L-phenylalanine(or L-tyrosine):trans-cinnamate(or trans-p-hydroxycinnamate) ammonia-lyase; PTAL; bifunctional PAL
Class: Lyases > Carbon-nitrogen lyases > Ammonia-lyases

Reactions measured:
- L-Phenylalanine <-> NH3 + trans-Cinnamate
- L-Tyrosine <-> NH3 + 4-Coumarate
- alpha-Amino acid <-> NH3 + 2,3-Ene acid